Temanogrel
KEGG drug group DG01334

[Members]
  D09976  Temanogrel (USAN/INN)
  D09977  Temanogrel hydrochloride (USAN)
